# Succinate dehydrogenase

Organism: Homo sapiens
Cofactors: FAD, 2Fe-2S

## Reactions catalysed
Succinic acid + Coenzyme Q10 + FAD <=> Fumaric acid + QH2 + FADH
Coenzyme Q10 + Succinic acid => Ubiquinol-8 + Fumaric acid
FAD => FADH

## Regulation
Citrate inhibits (-) Succinate dehydrogenase

## Subunits
Succinate dehydrogenase [ubiquinone] flavoprotein subunit, mitochondrial (SDHA, UniProt P31040), EC 1.3.5.1. Flavoprotein (FP) subunit of succinate dehydrogenase (SDH) that is involved in complex II of the mitochondrial electron transport chain and is responsible for transferring electrons from succinate to ubiquinone (coenzyme Q). Can act as a tumor suppressor.
Succinate dehydrogenase [ubiquinone] iron-sulfur subunit, mitochondrial (SDHB, UniProt P21912), EC 1.3.5.1. Iron-sulfur protein (IP) subunit of succinate dehydrogenase (SDH) that is involved in complex II of the mitochondrial electron transport chain and is responsible for transferring electrons from succinate to ubiquinone (coenzyme Q).
Succinate dehydrogenase cytochrome b560 subunit, mitochondrial (SDHC, UniProt Q99643). Membrane-anchoring subunit of succinate dehydrogenase (SDH) that is involved in complex II of the mitochondrial electron transport chain and is responsible for transferring electrons from succinate to ubiquinone (coenzyme Q).
Succinate dehydrogenase [ubiquinone] cytochrome b small subunit, mitochondrial (SDHD, UniProt O14521). Membrane-anchoring subunit of succinate dehydrogenase (SDH) that is involved in complex II of the mitochondrial electron transport chain and is responsible for transferring electrons from succinate to ubiquinone (coenzyme Q) (By similarity).